C19orf80: innate immunity interactions
Curated in InnateDB. Organism: Homo sapiens.

C19orf80 physically associates with RCHY1 (physical association). coimmunoprecipitation, epithelial cell, embryonic kidney cell line, PMID 21988832